Iron-sulfur cluster biosynthesis in Escherichia coli (strain SE11)

Class: Cofactor biosynthesis

Member: Cysteine desulfurase IscS, gene iscS (ECSE_2816), UniProt B6I5A2, EC 2.8.1.7
  (sulfur carrier)-H + L-cysteine = (sulfur carrier)-SH + L-alanine [RHEA:43892]
  Cofactors: pyridoxal 5'-phosphate
  Location: Cytoplasm
  Evidence for the pathway: by sequence model
Member: Cysteine desulfuration protein SufE, gene sufE (ECSE_1802), UniProt B6IBB8
  Location: Cytoplasm
  Function: Participates in cysteine desulfuration mediated by SufS. Cysteine desulfuration mobilizes sulfur from L-cysteine to yield L-alanine and constitutes an essential step in sulfur metabolism for biosynthesis of a variety of sulfur-containing biomolecules. Functions as a sulfur acceptor for SufS, by mediating the direct transfer of the sulfur atom from the S-sulfanylcysteine of SufS, an intermediate product of cysteine desulfuration process.
  Evidence for the pathway: by sequence model
Member: Cysteine desulfurase, gene sufS (ECSE_1803), UniProt B6IBB9, EC 2.8.1.7, 4.4.1.16
  (sulfur carrier)-H + L-cysteine = (sulfur carrier)-SH + L-alanine [RHEA:43892]
  L-selenocysteine + AH2 = hydrogenselenide + L-alanine + A + H(+) [RHEA:11632]
  Cofactors: pyridoxal 5'-phosphate
  Location: Cytoplasm
  Evidence for the pathway: by sequence model
